Curated chemical-gene interactions, Comparative Toxicogenomics Database
Organism: Rattus norvegicus

Interactions in context:
- the compound inhibits the reaction [AGT protein affects the localization of Calcium] (PMID 21613610)
- the compound inhibits the reaction [AGT protein results in increased activity of SERPINE1 protein] (PMID 11244025)

Effects on cell and tissue processes:
- the compound inhibits the reaction [desethylamiodarone results in increased apoptotic process], in Pulmonary Alveoli, Epithelium, Cells, Cultured (PMID 10781436)
- the compound inhibits the reaction [Norepinephrine results in increased apoptotic process], in Pulmonary Alveoli, Epithelial Cells, Cells, Cultured (PMID 11504689)
- the compound results in decreased regulation of blood pressure, in Cardiovascular System (PMID 397195, 9038987)
- the compound results in decreased regulation of heart rate, in Heart (PMID 9038987)
- the compound promotes the reaction [Indomethacin results in increased vasoconstriction], in Kidney Medulla, Blood Vessels (PMID 3279819)

Compound: Saralasin (MeSH D012504)
